TBX5: pathway-derived functional interactions
Reactome functional interaction network. Organism: Homo sapiens.

- TBX5 is acted on by [expression control] CTBP2, EGR1, EP300, JUND, REST, SIX5, TCF12, USF1, USF2.
- TBX5 is functionally linked, without direction, to [same complex, shared input] KAT2B, KAT5, WWTR1.
- TBX5 is functionally linked, without direction, to [same reaction] GATA4, HIPK1, HIPK2, NKX2-5.